Data on one enzyme class from the literature (BRENDA) (part 2 of 6)
Reaction: acetyl-CoA + L-serine = CoA + O-acetyl-L-serine

Substrates and products:
- coenzyme A binds to the C-terminal region, making mostly hydrophobic contacts from the center of the active site extending up to the surface of the protein. There is no conformational difference in the enzyme between the apo and the substrate-bound states, indicating lock and key binding and the absence of an induced fit mechanism; Brucella abortus, Brucella abortus 2308 A [Kumar 2014]
- ligand binding structures, overview; Glycine max [Yi 2013]
- no activity: O-acetylserine, O-acetylhomoserine; Phaseolus vulgaris [Smith 1971]
- serine acetyltransferase activity of CysE protein is detected by both DTNB [5,5'-dithiobis-(2-nitrobenzoic acid)] colorimetric assay and HPLC assay. Post-docking interactions between active site residues of protein (MRSA CysE) with ligand (L-Ser); Staphylococcus aureus, Staphylococcus aureus ATCC 33591 [Chen 2019]
- the enzyme prefers L-serine as a substrate, but is also active with L-homoserine, EC 2.3.1.31, substrate specificity, overview; Streptomyces lavendulae, Streptomyces lavendulae ATCC 11924 [Oda 2013]
- acetyl-CoA + L-Ser -> CoA + O-acetyl-L-Ser; Saccharomyces cerevisiae, Thermus thermophilus HB8, Glycine max [Takagi 2003, Kobayashi 2004, Chronis 2004]
- acetyl-CoA + L-serine -> CoA + O-acetyl-L-serine; Escherichia coli, Escherichia coli B / ATCC 11303, Citrullus lanatus subsp. vulgaris, Arabidopsis thaliana, Spinacia oleracea, Trypanosoma cruzi, Allium cepa, Beta vulgaris, Corynebacterium glutamicum, Glycine max, Haemophilus influenzae, Entamoeba histolytica, Fusarium graminearum, Fusarium graminearum PH-1 [Wigley 1990, Saito 1995, Murillo 1996, Noji 1998, Noji 2001, Nozaki 2001, Hindson 2003b, Pye 2004, McManus 2005, Kawashima 2005, Mulet 2004, Haitani 2006, Liu 2006, Meerak 2006, Guan 2008, Kumar 2011, Fu 2014]
- acetyl-CoA + L-serine -> CoA + O-acetyl-L-serine (dependent on L-serine and acetyl-CoA); Brassica rapa subsp. chinensis [Nakamura 1988]
- acetyl-CoA + L-serine -> CoA + O-acetyl-L-serine (serine acetyltransferase is a key enzyme in the sulfur assimilation pathway and forms a bienzyme complex with O-acetylserine sulfhydrylase, the last enzyme in the cysteine biosynthetic pathway. Serine acetyltransferase can inhibit O-acetylserine sulfhydrylase catalytic activity with a double mechanism, the competition with O-acetylserine for binding to the enzyme active site and the stabilization of a closed conformation that is less accessible to the natural substrate); Haemophilus influenzae [Campanini 2005]
- acetyl-CoA + L-serine -> CoA + O-acetyl-L-serine (specific for L-serine); Phaseolus vulgaris [Smith 1971]
- acetyl-CoA + L-serine <=> CoA + O-acetyl-L-serine; Salmonella enterica subsp. enterica serovar Typhimurium, Escherichia coli [Baecker 1980, Hindson 2003a]
- acetyl-CoA + L-serine <=> CoA + O-acetyl-L-serine (L-serine acetylation is an equilibrium ordered mechanism); Haemophilus influenzae [Johnson 2004]
- acetyl-CoA + L-serine <=> CoA + O-acetyl-L-serine (equilibrium constant in direction of L-serine acetylation); Salmonella enterica subsp. enterica serovar Typhimurium, Salmonella enterica subsp. enterica serovar Typhimurium Cys- DW 18.1 [Leu 1994]
- acetyl-CoA + L-serine => CoA + O-acetyl-L-serine; Salmonella enterica subsp. enterica serovar Typhimurium, Escherichia coli, Escherichia coli B / ATCC 11303, Phaseolus vulgaris, Spinacia oleracea, Arabidopsis thaliana, Citrullus lanatus subsp. vulgaris, Allium tuberosum [Kredich 1966, Smith 1972, Kredich 1971, Ruffet 1994, Droux 1998, Noji 2002]
- acetyl-CoA + L-serine => CoA + O-acetyl-L-serine (specific for L-serine); Paracoccus denitrificans [Burnell 1977]
- acetyl-CoA + L-threonine -> CoA + O-acetyl-L-threonine; Escherichia coli [Hindson 2003b]
- acetyl-CoA + L-threonine -> CoA + O-acetyl-L-threonine (0.5% of the activity with L-serine); Escherichia coli, Escherichia coli B / ATCC 11303 [Kredich 1966]
- acetyl-CoA + L-threonine -> CoA + O-acetyl-L-threonine (no activity); Phaseolus vulgaris [Smith 1971]
- propionyl-CoA + L-serine -> CoA + O-propionyl-L-serine; Escherichia coli [Hindson 2003b]

Cofactors:
- acetyl-CoA; Klebsiella pneumoniae, Staphylococcus aureus, Mycobacterium tuberculosis, Arabidopsis thaliana, Zea mays, Streptococcus pneumoniae [Verma 2019a, Chen 2019, Qiu 2017, Xiang 2018, Verma 2019b]
- pyridoxal 5'-phosphate (4 mol per mol of cysteine synthase complex); Arabidopsis thaliana [Droux 1998]

Metals and ions:
- Mg2+ has no effect on the enzyme activity; Mycobacterium tuberculosis [Qiu 2013]
- salt concentrations less than 0.02 M or greater than 0.2 M appreciably decrease reaction rate; Escherichia coli [Kredich 1966]
- Co2+ (0.1 mM, 31.7fold activation); Thermus thermophilus HB8 [Kobayashi 2004]
- Fe2+ (enzyme contains Zn2+ and Fe2+); Thermus thermophilus HB8 [Kobayashi 2004]
- Ni2+ (0.1 mM, 12fold activation); Thermus thermophilus HB8 [Kobayashi 2004]
- Zn2+ (enzyme contains Zn2+ and Fe2+); Thermus thermophilus HB8 [Kobayashi 2004]

Inhibitors (-):
- analysis of cytotoxicity of compounds 8,14alpha-dihydroxy-5beta,9beta,10alpha,12alpha-12,16-epoxyabiet-13(15)-ene-11,16-dione and 8,14beta,17-trihydroxy-5beta,8alpha,9beta,10alpha-12,16-epoxyabieta-11,13(15)-dien-16-one, inhibition types of different inhibitors on MRSA CysE, overview; ligand molecular docking study; Staphylococcus aureus [Chen 2019]
- beta-(pyrazol-1-yl)-L-alanine has no inhibitory effect; Citrullus lanatus subsp. vulgaris [Saito 1995]
- histidine 208 appears to be one of the important residues that distinguish the serine substrate from the cysteine inhibitor; Entamoeba histolytica [Kumar 2013]
- isoform Serat3,1 is insensitive to feedback inhibition by L-Cys; Arabidopsis thaliana [Kawashima 2005]
- no growth inhibition of mouse cell culture with 4,10-dihydroxy-1,7-phenanthroline-3,9-dicarboxylic acid, 2-amino-9-naphthalen-2-yl-9H-purin-6-ol, or 3-oxo-2-phenyl-3,5-dihydro-2H-pyrazolo[3,4-d]thieno[2,3-b]pyridine-7-carboxylic acid in a MTT assay; Mus musculus [Agarwal 2008]
- no inhibition by 0.03 mM L-cystine, 0.5 mM D-cysteine, DL-homocysteine, DL-homoserine, and oxidized glutathione (reduced glutathione not determined); no inhibition with 0.03 and 0.5 mM L-cystine, 0.5 mM D-cysteine, DL-homocysteine, DL-homoserine, and N-acetyl-L-serine; no inhibition with 0.03 mM L-cystine, 0.5 mM D-cysteine, DL-homocysteine, DL-homoserine, N-acetyl-L-serine, and oxidized glutathione; Entamoeba histolytica [Hussain 2009]
- no inhibition by N-acetylserine; Escherichia coli [Hindson 2003a]
- structural information of a ligand-bound receptor complex via molecular dynamics simulation, docking study, overview; Klebsiella pneumoniae [Verma 2019a]
- (1aR,1bS,4aR,7bS,8R,9R,9aS)-4a,7b,9-trihydroxy-3-(hydroxymethyl)-1,1,6,8-tetramethyl-5-oxo-1,1a,1b,4,4a,5,7a,7b,8,9-decahydro-9aH-cyclopropa[3,4]benzo[1,2-e]azulen-9a-yl acetate; Staphylococcus aureus [Chen 2019]
- 11beta,12alpha,17-trihydroxy-5beta,9beta,10alpha-12,16-epoxyabieta-8(14),13(15)-dien-16-one; Staphylococcus aureus [Chen 2019]
- 2-amino-9-(naphthalen-2-yl)-9H-purin-6-ol (0.05 microg/microl showing 38% inhibition in the presence of 0.10 mM acetyl-CoA, binding to active site); Escherichia coli [Agarwal 2008]
- 2-amino-9-naphthalen-2-yl-9H-purin-6-ol; Entamoeba histolytica [Agarwal 2008]
- 3-oxo-2-phenyl-3,5-dihydro-2H-pyrazolo[3,4-d]thieno[2,3-b]pyridine-7-carboxylate (most potent inhibitor, 0.05 microg/microl showing 50% inhibition in the presence of 0.10 mM acetyl-CoA, binding to active site, increasing Km, decreasing Vmax); Escherichia coli [Agarwal 2008]
- 3-oxo-2-phenyl-3,5-dihydro-2H-pyrazolo[3,4-d]thieno[2,3-b]pyridine-7-carboxylic acid; Entamoeba histolytica [Agarwal 2008]
- 4,10-dihydroxy-1,7-phenanthroline-3,9-dicarboxylate (0.05 microg/microl showing 24% inhibition in the presence of 0.10 mM acetyl-CoA, binding to active site); Escherichia coli [Agarwal 2008]
- 4,10-dihydroxy-1,7-phenanthroline-3,9-dicarboxylic acid; Entamoeba histolytica [Agarwal 2008]
- 7beta,11alpha,17-trihydroxyhelioscopinolide E; Staphylococcus aureus [Chen 2019]
- 8,11beta,14beta-trihydroxy-5beta,8alpha,9beta,10alpha,12beta-12,16-epoxyabiet-13(15)-en-16-one; Staphylococcus aureus [Chen 2019]
- 8,14alpha-dihydroxy-5beta,9beta,10alpha,12alpha-12,16-epoxyabiet-13(15)-ene-11,16-dione; Staphylococcus aureus [Chen 2019]
- 8,14beta,17-trihydroxy-5beta,8alpha,9beta,10alpha-12,16-epoxyabieta-11,13(15)-dien-16-one; Staphylococcus aureus [Chen 2019]
- apocynin (41% inhibition at 0.005 mM with 500 ng enzyme); Klebsiella pneumoniae [Verma 2019a]
- ATP (mixed non-competitive with respect to serine); Escherichia coli [Hindson 2003b]
- Berberine (the ligand binds at the trimer-trimer interface, 24% inhibition at 0.005 mM with 500 ng enzyme); Klebsiella pneumoniae [Verma 2019a]
- CoA; Phaseolus vulgaris, Citrullus lanatus subsp. vulgaris, Escherichia coli [Smith 1971, Saito 1995, Hindson 2003a]
- CoA (weak); Paracoccus denitrificans [Burnell 1977]
- cysteine (competitive inhibitor of Ser); Entamoeba histolytica [Kumar 2011]
- cysteine (competitive versus acetyl-CoA, mixed non-competitive with respect to serine); Escherichia coli [Hindson 2003b]
- cysteine (competitive, binds at the serine substrate site, negatively regulates its own synthesis); Escherichia coli [Pye 2004]
- cysteine (feedback inhibition; feedback inhibition); Arabidopsis thaliana [Krueger 2009]
- D-cysteine; Paracoccus denitrificans, Phaseolus vulgaris [Burnell 1977, Smith 1971]
- D-cysteine (no inhibition); Trypanosoma cruzi [Nozaki 2001]
- EDTA (1.0 mM, complete inhibition); Thermus thermophilus HB8 [Kobayashi 2004]
- glutathione (weak, allosteric inhibition); Trypanosoma cruzi [Nozaki 2001]
- glycine (competitive against L-serine, noncompetitive against acetyl-CoA); Salmonella enterica subsp. enterica serovar Typhimurium, Escherichia coli [Leu 1994, Hindson 2003a]
- glycine (competitive versus L-serine, uncompetitive versus acetyl-CoA); Haemophilus influenzae [Johnson 2004]
- glycine (mixed non-competitive inhibitor of propionyl transfer to serine with respect to propionyl-CoA); Escherichia coli [Hindson 2003b]
- hydroxylamine; Paracoccus denitrificans, Phaseolus vulgaris [Burnell 1977, Smith 1971]
- iodoacetamide; Paracoccus denitrificans [Burnell 1977]
- KCN; Paracoccus denitrificans [Burnell 1977]
- L-alanine (noncompetitive against acetyl-CoA); Escherichia coli [Hindson 2003a]
- L-Cys; Escherichia coli [Kai 2006]
- L-cysteic acid; Escherichia coli [Kredich 1966]
- L-cysteine; Paracoccus denitrificans, Escherichia coli, Salmonella enterica subsp. enterica serovar Typhimurium, Phaseolus vulgaris, Cyanidioschyzon merolae, Arabidopsis thaliana, Spinacia oleracea [Burnell 1977, Kredich 1966, Smith 1971, Kredich 1971, Wigley 1990, Toda 1998, Inoue 1999, Noji 2001, Mino 2000]
- L-cysteine (0.03 mM, 0.5 mM, and 1 mM, strong inhibition, 5-500 microM L-cysteine in the presence of 0.5 mM L-serine inhibits the enzyme remarkably, much less but still significantly in the presence of 3 mM L-serine, 90% inhibition by 0.3 mM L-cysteine with 3 mM L-serine (as found in throphozoite culture), acetyl-CoA concentration influences the inhibitory efficiency as well; 0.5 mM inhibits by 75.3%, no inhibition with 0.03 mM, 1 mM not determined, 20% inhibition by 0.3 mM L-cysteine with 3 mM L-serine (as found in throphozoite culture); 1 mM, weak inhibition, no inhibition by 0.3 mM L-cysteine with 3 mM L-serine (as found in throphozoite culture) or at other L-cysteine concentrations from 10-1000 micoM in the presence of 3 mM L-serine); Entamoeba histolytica [Hussain 2009]
- L-cysteine (IC50: 0.0031 mM); Allium cepa [McManus 2005]
- L-cysteine (a feedback inhibitor, binding structure from crystal structure analysis of the enzyme-bound complex. A cysteine molecule bound at the active site pocket at the interface of two Kpn CysE subunits. Each Kpn CysE trimer in-houses three cysteine molecules at the equivalent sites related by a 3fold axis, that, in turn, are related to remaining 3 active sites by 2 fold symmetry. Cysteine at the interface of two subunits is stabilized by interactions from one subunit involving Asp92, Pro93 and Ala94 (residues of turn connecting alpha5 and alpha6 helices) and Asp157, His158 (residues of L?betaloop) as well as from Gly183, Gly184, Thr185, Arg192, His193 (residues of substrate binding loop) of the adjacent subunit. About 50% inhibition at 0.005 mM with 500 ng enzyme); Klebsiella pneumoniae [Verma 2019a]
- L-cysteine (allosteric inhibition); Citrullus lanatus subsp. vulgaris, Trypanosoma cruzi [Saito 1995, Nozaki 2001]
- L-cysteine (competitive in response to acetyl-CoA, noncompetitive in presence of L-Ser); Glycine max [Chronis 2004]
- L-cysteine (competitive inhibition versus L-serine, noncompetitive inhibition versus acetyl-CoA); Brucella abortus [Kumar 2014]
- L-cysteine (dead-end inhibitor, competitive against botn substrates in both reaction directions); Haemophilus influenzae [Johnson 2004]
- L-cysteine (feed-back inhibition); Citrullus lanatus subsp. vulgaris, Spinacia oleracea [Noji 2002]
- L-cysteine (feed-back inhibition of cytosolic isozyme SAT-c, not of mitochondrial and plastidic isozymes SAT-m and SAT-p); Arabidopsis thaliana [Noji 1998, Noji 2002]
- L-cysteine (feed-back inhibition; weak); Allium tuberosum [Noji 2002]
- L-cysteine (feedback inhibition, isoform Serat3,1, noncompetitive versus L-serine, competitive versus acetyl-CoA); Arabidopsis thaliana [Kawashima 2005]
- L-cysteine (feedback inhibition; feedback inhibition; feedback inhibition, isozyme SAT3 is almost insensitive to cysteine inhibition. A combination of comparative modeling, multiple molecular dynamics simulations and free energy calculation studies shows a difference in binding energies of wild-type isozyme SAT3 and of a S208H-SAT3 mutant for cysteine); Entamoeba histolytica [Kumar 2013]
- L-cysteine (feedback inhibition; feedback inhibition; feedback inhibition; feedback inhibition, isozyme VvSERAT2-1 is almost insensitive to cysteine inhibition); Vitis vinifera [Tavares 2015]
- L-cysteine (recombinant wild-type and mutants, not mutant M280I, inhibitor binding motif); Citrullus lanatus subsp. vulgaris [Inoue 1999]
- L-cysteine (under physiological conditions L-cysteine specifically inhibits chloroplast enzyme activity, which is linked to the sulfate assimilation network. This metabolic feedback control does not apply to the enzyme activity located in cytosol); Pisum sativum [Droux 2003]
- L-cystine (allosteric inhibition); Trypanosoma cruzi [Nozaki 2001]
- L-homocysteine (weak); Paracoccus denitrificans, Phaseolus vulgaris, Trypanosoma cruzi [Burnell 1977, Smith 1971, Nozaki 2001]
- L-homoserine (weak); Paracoccus denitrificans, Trypanosoma cruzi [Burnell 1977, Nozaki 2001]
- L-methionine; Paracoccus denitrificans [Burnell 1977]
- L-methionine (weak); Phaseolus vulgaris [Smith 1971]
- L-Ser; Glycine max [Chronis 2004]
- L-serine; Salmonella enterica subsp. enterica serovar Typhimurium [Kredich 1966]
- L-serine (above 3 mM, weak); Escherichia coli [Kredich 1966]
- L-serine (product inhibition is noncompetitive with respect to O-acetyl-L-serine and CoA); Haemophilus influenzae [Johnson 2004]
- L-serine (product inhibition, competitive against CoA and noncompetitive against O-acetyl-L-serine); Salmonella enterica subsp. enterica serovar Typhimurium [Leu 1994]
- mangiferin (the ligand is involved in hydrophilic as well as hydrophobic interactions with enzyme Kpn CysE, 22% inhibition at 0.005 mM with 500 ng enzyme); Klebsiella pneumoniae [Verma 2019a]
- N-acetyl-L-cysteine; Escherichia coli [Kredich 1966]
- N-acetyl-L-cysteine (1 mM weak inhibition; 1 mM, weak inhibition; 1 mM, weak inhibition); Entamoeba histolytica [Hussain 2009]
- N-acetyl-L-cysteine (weak); Trypanosoma cruzi [Nozaki 2001]
- N-acetyl-L-serine (0.5 mM, weak inhibition); Entamoeba histolytica [Hussain 2009]
- N-ethylmaleimide; Paracoccus denitrificans [Burnell 1977]
- O-acetyl-L-serine (product inhibition is noncompetitive against acetyl-CoA and uncompetitive against L-serine); Haemophilus influenzae [Johnson 2004]
- O-acetyl-L-serine (product inhibition, competitive against acetyl-CoA and noncompetitive against O-acetyl-L-serine); Salmonella enterica subsp. enterica serovar Typhimurium [Leu 1994]
- oxidized glutathione (0.5 mM, weak inhibition); Entamoeba histolytica [Hussain 2009]
- p-chloromercuribenzoate; Paracoccus denitrificans, Phaseolus vulgaris [Burnell 1977, Smith 1971]
- quercetin (uncompetitive inhibitor, molecular dynamics simulations carried out to elucidate the binding mode of quercetin reveal that this small molecule binds at the trimer-trimer interface of hexameric CysE, a site physically distinct from the active site of the enzyme, overview. Binding of quercetin to CysE leads to conformation changes in the active site loops and proximal loops that affect its internal dynamics and consequently its affinity for substrate/co-factor binding, justifying the reduced enzyme activity. Quercetin binding kinetics and analysis provide mechanistic understanding of allosteric modulation. The ligand is involved in hydrophilic as well as hydrophobic interactions with Kpn CysE, 62% inhibition at 0.005 mM with 500 ng enzyme); Klebsiella pneumoniae [Verma 2019a]
- reduced glutathione (0.5 mM weak inhibition; 0.5 mM, weak inhibition); Entamoeba histolytica [Hussain 2009]
- S-methyl-L-cysteine (competitive against O-acetyl-L-serine, noncompetitive against CoA); Salmonella enterica subsp. enterica serovar Typhimurium [Leu 1994]
- S-methyl-L-cysteine (competitive versus O-acetyl-L-serine and competitive versus CoA); Haemophilus influenzae [Johnson 2004]
- vasicine (the ligand binds at the trimer-trimer interface, 46% inhibition at 0.005 mM with 500 ng enzyme); Klebsiella pneumoniae [Verma 2019a]

Ki:
- inhibition kinetics; Klebsiella pneumoniae [Verma 2019a]
- overview; Salmonella enterica subsp. enterica serovar Typhimurium [Leu 1994]
- 0.0006 mM for L-Cys (25°C, pH 7.5, wild-type enzyme); Escherichia coli [Kai 2006]
- 0.0025 mM for L-cysteine (pH 8.0, 30°C, versus acetyl-CoA); Arabidopsis thaliana [Kawashima 2005]
- 0.0034 mM for L-Cys (25°C, pH 7.5, mutant enzyme A94T); Escherichia coli [Kai 2006]
- 0.0037 mM for L-cysteine (versus L-serine); Citrullus lanatus subsp. vulgaris [Saito 1995]
- 0.0045 mM for L-Cys (25°C, pH 7.5, mutant enzyme R99T/T90R); Escherichia coli [Kai 2006]
- 0.0047 mM for L-cysteine (competitive inhibition with L-serine but no inhibition with acetyl-CoA, 50 mM Tris-HCl, pH 8.0, 25°C); Entamoeba histolytica [Hussain 2009]
- 0.0056 mM for L-cysteine (versus acetyl-CoA); Citrullus lanatus subsp. vulgaris [Saito 1995]
- 0.0074 mM for L-cysteine (versus acetyl-CoA, isozyme SAT-c); Arabidopsis thaliana [Noji 1998]
- 0.0076 mM for L-Ser (versus acetyl-CoA); Glycine max [Chronis 2004]
- 0.0108 mM for L-cysteine (versus L-serine, isozyme SAT-c); Arabidopsis thaliana [Noji 1998]
- 0.0112 mM for L-Ser (versus L-Ser); Glycine max [Chronis 2004]
- 0.012 mM for L-cysteine (versus L-serine); Trypanosoma cruzi [Nozaki 2001]
- 0.0145 mM for L-Cys (25°C, pH 7.5, mutant enzyme M256I); Escherichia coli [Kai 2006]
- 0.015 mM for L-Cys (25°C, pH 7.5, mutant enzyme R89S/T90L); Escherichia coli [Kai 2006]
- 0.0173 mM for L-cysteine (pH 8.0, 30°C, versus L-serine); Arabidopsis thaliana [Kawashima 2005]
- 0.02779 mM for L-cysteine (competitive inhibition with L-serine, 50 mM Tris-HCl, pH 8.0, 25°C); Entamoeba histolytica [Hussain 2009]
- 0.042 mM for 3-oxo-2-phenyl-3,5-dihydro-2H-pyrazolo[3,4-d]thieno[2,3-b]pyridine-7-carboxylic acid (72 micromol, 0.1 M Tris-HCl, pH 7.5, room temperature); Escherichia coli [Agarwal 2008]
- 0.064 mM for CoA (versus acetyl-CoA); Citrullus lanatus subsp. vulgaris [Saito 1995]
- 0.0947 mM for L-cysteine (non-competitive inhibition with acetyl-CoA, 50 mM Tris-HCl, pH 8.0, 0.25 mM acetyl-CoA, 25°C); Entamoeba histolytica [Hussain 2009]
- 0.114 mM for L-Cys (25°C, pH 7.5, mutant enzyme V95G/D96G); Escherichia coli [Kai 2006]
- 0.14 mM for L-cysteine (versus acetyl-CoA); Trypanosoma cruzi [Nozaki 2001]
- 0.395 mM for L-Cys (25°C, pH 7.5, mutant enzyme R89H/T90V/P93A/A94T); Escherichia coli [Kai 2006]
- 0.42 mM for L-Cys (25°C, pH 7.5, mutant enzyme R89P); Escherichia coli [Kai 2006]
- 0.46 mM for L-cysteine (mixed inhibition with L-serine but no inhibition with acetyl-CoA, 50 mM Tris-HCl, pH 8.0, 0.5 mM L-serine, 25°C); Entamoeba histolytica [Hussain 2009]
- 0.51 mM for L-Cys (25°C, pH 7.5, mutant enzyme V95L/D96P); Escherichia coli [Kai 2006]
- 0.95 mM for L-Cys (25°C, pH 7.5, mutant enzyme V95R/D96P); Escherichia coli [Kai 2006]

Enzyme: EC 2.3.1.30: serine O-acetyltransferase.

References:
[Burnell 1977] Burnell, J.N.; Whatley, F.R. Sulphur metabolism in Paracoccus denitrificans. Purification, properties and regulation of serine transacetylase, O-acetylserine sulphydrylase and beta-cystathionase (1977), Biochim. Biophys. Acta, 481, 246-265.
[Kredich 1966] Kredich, N.M.; Tomkins, G.M. The enzymic synthesis of L-cysteine in Escherichia coli and Salmonella typhimurium (1966), J. Biol. Chem., 241, 4955-4965.
[Smith 1971] Smith, I.K.; Thompson, J.F. Purification and characterization of L-serine transacetylase and O-acetyl-L-serine sulfhydrylase from kidney bean seedlings (Phaseolus vulgaris) (1971), Biochim. Biophys. Acta, 227, 288-295.
[Smith 1972] Smith, I.K. Studies of L-cysteine biosynthetic enzymes in Phaseolus vulgaris L. (1972), Plant Physiol., 50, 477-479.
[Nakamura 1988] Nakamura, K.; Hayama, A.; Masada, M.; Fukushima, K.; Tamura, G. Purification and some properties of plant serine acetyltransferase (1988), Plant Cell Physiol., 29, 689-693.
[Kredich 1971] Kredich, N.M.; Becker, M.A. Cysteine biosynthesis: serine transacetylase and O-acetylserine sulfhydrylase (Salmonella typhimurium) (1971), Methods Enzymol., 17, 459-470.
[Wigley 1990] Wigley, D.B.; Derrick, J.P.; Shaw, W.V. The serine acetyltransferase from Escherichia coli. Over-expression, purification and preliminary crystallographic analysis (1990), FEBS Lett., 277, 267-271.
[Baecker 1980] Baecker, P.A.; Wedding, R.T. Purification of serine acetyltransferase, a component of a multienzyme complex, by immunoadsorption and selective dissociation of the complex (1980), Anal. Biochem., 102, 16-21.
[Ruffet 1994] Ruffet, M.L.; Droux, M.; Douce, R. Purification and kinetic properties of serine acetyltransferase free of O-acetylserine(thiol)lyase from spinach chloroplasts (1994), Plant Physiol., 104, 597-604.
[Leu 1994] Leu, L.S.; Cook, P.F. Kinetic mechanism of serine transacetylase from Salmonella typhimurium (1994), Biochemistry, 33, 2667-2671.
[Saito 1995] Saito, K.; Yokoyama, H.; Noji, M.; Murakoshi, I. Molecular cloning and characterization of a plant serine acetyltransferase playing a regulatory role in cysteine biosynthesis from watermelon (1995), J. Biol. Chem., 270, 16321-16326.
[Murillo 1996] Murillo, M.; Fogilia, R.; Diller, A.; Lee, S.; Leustek, T. Serine acetyltransferase from Arabidopsis thaliana can functionally complement the cysteine requirement of a cysE mutant strain of Escherichia coli (1996), Cell. Mol. Biol. Res., 41, 425-433.
[Noji 1998] Noji, M.; Inoue, K.; Kimura, N.; Gouda, A.; Saito, K. Isoform-dependent differences in feedback regulation and subcellular localization of serine acetyltransferase involved in cysteine biosynthesis from Arabidopsis thaliana (1998), J. Biol. Chem., 273, 32739-32745.
[Droux 1998] Droux, M.; Ruffet, M.L.; Douce, R.; Job, D. Interactions between serine acetyltransferase and O-acetylserine (thiol) lyase in higher plants. Structural and kinetic properties of the free and bound enzymes (1998), Eur. J. Biochem., 255, 235-245.
[Toda 1998] Toda, K.; Takano, H.; Miyagishima, S.y.; Kuroiwa, H.; Kuroiwa, T. Characterization of a chloroplast isoform of serine acetyltransferase from the thermo-acidiphilic red alga Cyanidioschyzon merolae (1998), Biochim. Biophys. Acta, 1403, 72-84.
[Inoue 1999] Inoue, K.; Noji, M.; Saito, K. Determination of the sites required for the allosteric inhibition of serine acetyltransferase by L-cysteine in plants (1999), Eur. J. Biochem., 266, 220-227.
[Noji 2001] Noji, M.; Takagi, Y.; Kimura, N.; Inoue, K.; Saito, M.; Horikoshi, M.; Saito, F.; Takahashi, H.; Saito, K. Serine acetyltransferase involved in cysteine biosynthesis from spinach: molecular cloning, characterization and expression analysis of cDNA encoding a plastidic isoform (2001), Plant Cell Physiol., 42, 627-634.
[Nozaki 2001] Nozaki, T.; Shigeta, Y.; Saito-Nakano, Y.; Imada, M.; Kruger, W.D. Characterization of transsulfuration and cysteine biosynthetic pathways in the protozoan hemoflagellate, Trypanosoma cruzi. Isolation and molecular characterization of cystathionine b-synthase and serine acetyltransferase from Trypanosoma (2001), J. Biol. Chem., 276, 6516-6523.
[Noji 2002] Noji, M.; Saito, K. Molecular and biochemical analysis of serine acetyltransferase and cysteine synthase towards sulfur metabolic engineering in plants (2002), Amino Acids, 22, 231-243.
[Mino 2000] Mino, K.; Hiraoka, K.; Imamura, K.; Sakiyama, T.; Eisaki, N.; Matsuyama, A.; Nakanishi, K. Characteristics of serine acetyltransferase from Escherichia coli deleting different lengths of amino acid residues from the C-terminus (2000), Biosci. Biotechnol. Biochem., 64, 1874-1880.
[Hindson 2003a] Hindson, V.J.; Shaw, W.V. Random-order ternary complex reaction mechanism of serine acetyltransferase from Escherichia coli (2003), Biochemistry, 42, 3113-3119.
[Johnson 2004] Johnson, C.M.; Huang, B.; Roderick, S.L.; Cook, P.F. Kinetic mechanism of the serine acetyltransferase from Haemophilus influenzae (2004), Arch. Biochem. Biophys., 429, 115-122.
[Hindson 2003b] Hindson, V.J. Serine acetyltransferase of Escherichia coli: substrate specificity and feedback control by cysteine (2003), Biochem. J., 375, 745-752.
[Takagi 2003] Takagi, H.; Yoshioka, K.; Awano, N.; Nakamori, S.; Ono, B. Role of Saccharomyces cerevisiae serine O-acetyltransferase in cysteine biosynthesis (2003), FEMS Microbiol. Lett., 218, 291-297.
[Kobayashi 2004] Kobayashi, S.; Masui, R.; Yokoyama, S.; Kuramitsu, S.; Takagi, H. A novel metal-activated L-serine O-acetyltransferase from Thermus thermophilus HB8 (2004), J. Biochem., 136, 629-634.
[Pye 2004] Pye, V.E.; Tingey, A.P.; Robson, R.L.; Moody, P.C. The structure and mechanism of serine acetyltransferase from Escherichia coli (2004), J. Biol. Chem., 279, 40729-40736.
[McManus 2005] McManus, M.T.; Leung, S.; Lambert, A.; Scott, R.W.; Pither-Joyce, M.; Chen, B.; McCallum, J. Molecular and biochemical characterisation of a serine acetyltransferase of onion, Allium cepa (L.) (2005), Phytochemistry, 66, 1407-1416.
[Kawashima 2005] Kawashima, C.G.; Berkowitz, O.; Hell, R.; Noji, M.; Saito, K. Characterization and expression analysis of a serine acetyltransferase gene family involved in a key step of the sulfur assimilation pathway in Arabidopsis (2005), Plant Physiol., 137, 220-230.
[Droux 2003] Droux, M. Plant serine acetyltransferase: new insights for regulation of sulphur metabolism in plant cells (2003), Plant Physiol. Biochem., 41, 619-627.
[Chronis 2004] Chronis, D.; Krishnan, H.B. Sulfur assimilation in soybean (Glycine max [L.] Merr.): molecular cloning and characterization of a cytosolic isoform of serine acetyltransferase (2004), Planta, 218, 417-426.
[Mulet 2004] Mulet, J.M.; Alemany, B.; Ros, R.; Calvete, J.J.; Serrano, R. Expression of a plant serine O-acetyltransferase in Saccharomyces cerevisiae confers osmotic tolerance and creates an alternative pathway for cysteine biosynthesis (2004), Yeast, 21, 303-312.
[Haitani 2006] Haitani, Y.; Awano, N.; Yamazaki, M.; Wada, M.; Nakamori, S.; Takagi, H. Functional analysis of L-serine O-acetyltransferase from Corynebacterium glutamicum (2006), FEMS Microbiol. Lett., 255, 156-163.
[Liu 2006] Liu, F.; Yoo, B.C.; Lee, J.Y.; Pan, W.; Harmon, A.C. Calcium-regulated phosphorylation of soybean serine acetyltransferase in response to oxidative stress (2006), J. Biol. Chem., 281, 27405-27415.
[Meerak 2006] Meerak, J.; Akaracharanya, A.; Leepipatpiboon, N.; Chadchawan, S.; Kaothien-Nakayama, P.; Shinmyo, A.; Sano, H. Simultaneous expression of serine acetyltransferase and cysteine synthase results in enhanced sulfate uptake and increased biomass in Ipomaea aquatica (2006), Plant Biotechnol., 23, 185-189.
[Kai 2006] Kai, Y.; Kashiwagi, T.; Ishikawa, K.; Ziyatdinov, M.K.; Redkina, E.I.; Kiriukhin, M.Y.; Gusyatiner, M.M.; Kobayashi, S.; Takagi, H.; Suzuki, E. Engineering of Escherichia coli L-serine O-acetyltransferase on the basis of crystal structure: desensitization to feedback inhibition by L-cysteine (2006), Protein Eng. Des. Sel., 19, 163-167.
[Campanini 2005] Campanini, B.; Speroni, F.; Salsi, E.; Cook, P.F.; Roderick, S.L.; Huang, B.; Bettati, S.; Mozzarelli, A. Interaction of serine acetyltransferase with O-acetylserine sulfhydrylase active site: evidence from fluorescence spectroscopy (2005), Protein Sci., 14, 2115-2124.
[Guan 2008] Guan, R.; Roderick, S.L.; Huang, B.; Cook, P.F. Roles of histidines 154 and 189 and aspartate 139 in the active site of serine acetyltransferase from Haemophilus influenzae (2008), Biochemistry, 47, 6322-6328.
[Agarwal 2008] Agarwal, S.; Jain, R.; Bhattacharya, A.; Azam, A. Inhibitors of Escherichia coli serine acetyltransferase block proliferation of Entamoeba histolytica trophozoites (2008), Int. J. Parasitol., 38, 137-141.
[Hussain 2009] Hussain, S.; Ali, V.; Jeelani, G.; Nozaki, T. Isoform-dependent feedback regulation of serine O-acetyltransferase isoenzymes involved in L-cysteine biosynthesis of Entamoeba histolytica (2009), Mol. Biochem. Parasitol., 163, 39-47.
[Krueger 2009] Krueger, S.; Niehl, A.; Lopez Martin, M.C.; Steinhauser, D.; Donath, A.; Hildebrandt, T.; Romero, L.C.; Hoefgen, R.; Gotor, C.; Hesse, H. Analysis of cytosolic and plastidic serine acetyltransferase mutants and subcellular metabolite distributions suggests interplay of the cellular compartments for cysteine biosynthesis in Arabidopsis (2009), Plant Cell Environ., 32, 349-367.
[Kumar 2011] Kumar, S.; Raj, I.; Nagpal, I.; Subbarao, N.; Gourinath, S. Structural and biochemical studies of serine acetyltransferase reveal why the parasite Entamoeba histolytica cannot form a cysteine synthase complex (2011), J. Biol. Chem., 286, 12533-12541.
[Kumar 2014] Kumar, S.; Kumar, N.; Alam, N.; Gourinath, S. Crystal structure of serine acetyl transferase from Brucella abortus and its complex with coenzyme A (2014), Biochim. Biophys. Acta, 1844, 1741-1748.
[Tavares 2015] Tavares, S.; Wirtz, M.; Beier, M.P.; Bogs, J.; Hell, R.; Amancio, S. Characterization of the serine acetyltransferase gene family of Vitis vinifera uncovers differences in regulation of OAS synthesis in woody plants (2015), Front. Plant Sci., 6, 74.
[Qiu 2013] Qiu, J.; Wang, D.; Ma, Y.; Jiang, T.; Xin, Y. Identification and characterization of serine acetyltransferase encoded by the Mycobacterium tuberculosis Rv2335 gene (2013), Int. J. Mol. Med., 31, 1229-1233.
[Oda 2013] Oda, K.; Matoba, Y.; Kumagai, T.; Noda, M.; Sugiyama, M. Crystallographic study to determine the substrate specificity of an L-serine-acetylating enzyme found in the D-cycloserine biosynthetic pathway (2013), J. Bacteriol., 195, 1741-1749.
[Yi 2013] Yi, H.; Dey, S.; Kumaran, S.; Lee, S.G.; Krishnan, H.B.; Jez, J.M. Structure of soybean serine acetyltransferase and formation of the cysteine regulatory complex as a molecular chaperone (2013), J. Biol. Chem., 288, 36463-36472.
[Kumar 2013] Kumar, S.; Mazumder, M.; Dharavath, S.; Gourinath, S. Single residue mutation in active site of serine acetyltransferase isoform 3 from Entamoeba histolytica assists in partial regaining of feedback inhibition by cysteine (2013), PLoS ONE, 8, e55932.
[Fu 2014] Fu, J.; Zhang, X.; Chen, X.; Yin, Y.; Ma, Z. Serine O-acetyltransferase is important, but not essential for cysteine-methionine synthesis in Fusarium graminearum (2014), World J. Microbiol. Biotechnol., 30, 1219-1228.
[Verma 2019a] Verma, D.; Gupta, S.; Saxena, R.; Kaur, P.; R, R.; Srivastava, S.; Gupta, V. Allosteric inhibition and kinetic characterization of Klebsiella pneumoniae CysE an emerging drug target (2019), Int. J. Biol. Macromol., 151, 1240-1249 .
[Chen 2019] Chen, C.; Yan, Q.; Tao, M.; Shi, H.; Han, X.; Jia, L.; Huang, Y.; Zhao, L.; Wang, C.; Ma, X.; Ma, Y. Characterization of serine acetyltransferase (CysE) from methicillin-resistant Staphylococcus aureus and inhibitory effect of two natural products on CysE (2019), Microb. Pathog., 131, 218-226 .
[Qiu 2017] Qiu, J.; Zang, S.; Ma, Y.; Owusu, L.; Zhou, L.; Jiang, T.; Xin, Y. Homology modeling and identification of amino acids involved in the catalytic process of Mycobacterium tuberculosis serine acetyltransferase (2017), Mol. Med. Rep., 15, 1343-1347 .
[Xiang 2018] Xiang, X.; Wu, Y.; Planta, J.; Messing, J.; Leustek, T. Overexpression of serine acetyltransferase in maize leaves increases seed-specific methionine-rich zeins (2018), Plant Biotechnol. J., 16, 1057-1067 .
[Verma 2019b] Verma, D.; Antil, M.; Gupta, V. Recombinant production of active Streptococcus pneumoniae CysE in E. coli facilitated by codon optimized BL21(DE3)-RIL and detergent (2019), Prep. Biochem. Biotechnol., 49, 368-374 .